A lipid-related gene of Mus musculus (LIPID MAPS Proteome Database).

GO function: phosphatidylinositol N-acetylglucosaminyltransferase activity (IEA)
GO process: GPI anchor biosynthetic process (IMP)
GO component: glycosylphosphatidylinositol-N-acetylglucosaminyltransferase (GPI-GnT) complex (IDA); integral component of membrane (IEA)
Domains: N-acetylglucosaminyl transferase component

This is Pigq, phosphatidylinositol glycan anchor biosynthesis, class Q (Mus musculus).